Pathway figure: AMPK integration of energy stress shapes mTORC1 activity at the lysosome
Paper: The Lysosome Signaling Platform: Adapting With the Times. Subothan Inpanathan, et al. Front Cell Dev Biol. 2019;7:113. PMC6595708, F5

Caption: AMPK integration of energy stress shapes mTORC1 activity at the lysosome. ATP and glycolytic activity are sensed and integrated by the AMPK regulatory machinery on the lysosome, allowing for cross-talk to the mTORC1 pathway. (A) In conditions of energy sufficiency, there is high ATP levels relative to AMP, which permits ATP to compete with AMP for binding to AMPK, maintaining the inactive heterotrimeric AMPK complex. Moreover, high glycolytic activity produces abundant fructose-1,6-bisphosphate (FBP), which forms a complex with aldolase. The aldolase-FBP complex interacts with the V-ATPase to thwart recruitment of LKB1 and AXIN to the lysosome and protect V-ATPase-Ragulator association. Collectively, these events abate AMPK and stimulate mTORC1 activity. (B) During conditions of energy insufficiency, AMP concentrations rise, increasing the frequency of AMP-bound AMPK, priming AMPK for activation. Moreover, decreased glycolysis activity drops the levels of FBP and FBP-aldolase. This permits the formation of a complex between Ragulator, V-ATPase, Axin and LKB. Collectively, this allows LKB1 to phosphorylate and release the catalytic α subunit, allowing it to promote catabolic cellular programs, while preventing Ragulator from promoting mTORC1 function.
